(R,S)-butane-2,3-diol + NAD(+) = (S)-acetoin + NADH + H(+)
Rhea reaction RHEA:75419

Left side:
- (R,S)-butane-2,3-diol [meso-butane-2,3-diol]: CHEBI:75460; formula C4H10O2, charge 0; SMILES C[C@H](O)[C@@H](C)O
- NAD(+) [NAD(1−)]: CHEBI:57540; formula C21H26N7O14P2, charge -1; SMILES NC(=O)c1ccc[n+]([C@@H]2O[C@H](COP(=O)([O-])OP(=O)([O-])OC[C@H]3O[C@@H](n4cnc5c(N)ncnc54)[C@H](O)[C@@H]3O)[C@@H](O)[C@H]2O)c1
Right side:
- (S)-acetoin: CHEBI:15687; formula C4H8O2, charge 0; SMILES CC(=O)[C@H](C)O
- NADH [NADH(2−)]: CHEBI:57945; formula C21H27N7O14P2, charge -2; SMILES NC(=O)C1=CN([C@@H]2O[C@H](COP(=O)([O-])OP(=O)([O-])OC[C@H]3O[C@@H](n4cnc5c(N)ncnc54)[C@H](O)[C@@H]3O)[C@@H](O)[C@H]2O)C=CC1
- H(+) [hydron]: CHEBI:15378; formula H, charge 1; SMILES [H+]
Reaction SMILES (left to right): C[C@H](O)[C@@H](C)O.NC(=O)C1=CC=C[N+]([C@@H]2O[C@H](COP(=O)([O-])OP(=O)([O-])OC[C@H]3O[C@@H](N4C=NC5=C4N=CN=C5N)[C@H](O)[C@@H]3O)[C@@H](O)[C@H]2O)=C1>>CC(=O)[C@H](C)O.NC(=O)C1=CN([C@@H]2O[C@H](COP(=O)([O-])OP(=O)([O-])OC[C@H]3O[C@@H](N4C=NC5=C4N=CN=C5N)[C@H](O)[C@@H]3O)[C@@H](O)[C@H]2O)C=CC1.[H+]
Status: approved, chemically balanced.
Gene Ontology function: GO:0004022 alcohol dehydrogenase (NAD+) activity
Cross-references: KEGG R10504; MetaCyc RXN-11034
Specific form of: a secondary alcohol + NAD(+) = a ketone + NADH + H(+) (RHEA:10740)

Literature: PMID:10938079, PMID:33763825
